Wnt signaling modulation, Wnt acylation
KEGG network element N01443, Homo sapiens
Type: Reference

Definition
PORCN -> WNT

Steps
Step 1: PORCN activates WNT (WNT1, WNT2, WNT2B, WNT3, WNT3A, WNT4, WNT5A, WNT5B, WNT6, WNT7A, WNT7B, WNT8A, WNT8B, WNT9A, WNT9B, WNT10A, WNT10B, WNT16).

Genes
PORCN; porcupine O-acyltransferase (GeneID 64840)
WNT1; Wnt family member 1 (GeneID 7471)
WNT2; Wnt family member 2 (GeneID 7472)
WNT2B; Wnt family member 2B (GeneID 7482)
WNT3; Wnt family member 3 (GeneID 7473)
WNT3A; Wnt family member 3A (GeneID 89780)
WNT4; Wnt family member 4 (GeneID 54361)
WNT5A; Wnt family member 5A (GeneID 7474)
WNT5B; Wnt family member 5B (GeneID 81029)
WNT6; Wnt family member 6 (GeneID 7475)
WNT7A; Wnt family member 7A (GeneID 7476)
WNT7B; Wnt family member 7B (GeneID 7477)
WNT8A; Wnt family member 8A (GeneID 7478)
WNT8B; Wnt family member 8B (GeneID 7479)
WNT9A; Wnt family member 9A (GeneID 7483)
WNT9B; Wnt family member 9B (GeneID 7484)
WNT10A; Wnt family member 10A (GeneID 80326)
WNT10B; Wnt family member 10B (GeneID 7480)
WNT16; Wnt family member 16 (GeneID 51384)

Network maps
WNT signaling (nt06505)

Pathways
Wnt signaling pathway (hsa04310)

References
Torres VI et al. Modulating Wnt signaling at the root: Porcupine and Wnt acylation. Pharmacol Ther 198:34-45 (2019) PMID:30790642
Raeisi M et al. Porcn as a novel therapeutic target in cancer therapy: A review. Cell Biol Int (2022) PMID:35971741
